Transport systems of one family in the Transporter Classification Database (Pore-Forming Toxins (Proteins and Peptides)).

Plantaricin ASM1 of 64 aas
Example: Plantaricin ASM1 of Lactiplantibacillus plantarum (also named Lactobacillus arabinosus, Lactobacterium plantarum, Streptobacterium plantarum, etc.)
Substrates: ion
Protein: bactA1 (C7G1H4) - Bacteriocin plantaricin ASM1 - Lactiplantibacillus plantarum (Lactobacillus plantarum) - Secreted

Glycocin F family RiPP peptide of 69 aa
Example: Glycocin F of Staphylococcus lugdunensis
Protein: WP_241450605.1 - glycocin F family RiPP peptide - Staphylococcus lugdunensis

Glycocin F family RiPP peptide of 68 aas
Example: RIPP peptide of Paenibacillus sp. PK4536
Protein: WP_273592644.1 - glycocin F family RiPP peptide - Paenibacillus sp. PK4536

Glycocin F family RiPP peptide of74 aas
Example: Bacteriocin of Clostridium perfringens
Substrates: molecule
Protein: WP_136002693.1 - glycocin F family RiPP peptide - Clostridium perfringens - 1 TMS

The entry described above is The Plantaricin ASM1 Bacteriocin (PAB) Family (TC 1.C.136).